EPHX2 (epoxide hydrolase 2, cytoplasmic)
Signalling relations curated in SPIKE. Organism: Homo sapiens.

Upstream: HNF4A regulates (effect not stated) EPHX2 by transcription regulation [Grigo 2008, PMID 18163890]
Interacts with: NIPSNAP3A (IP) [PMID 16169070]